Pathway figure: Dissection of Crop Metabolome Responses to Nitrogen, Phosphorus, Potassium, and Other Nutrient Deficiencies
Paper: Dissection of Crop Metabolome Responses to Nitrogen, Phosphorus, Potassium, and Other Nutrient Deficiencies. Yingbin Xue, et al. Int J Mol Sci. 2022 Aug;23(16):9079. PMC9409218, F1

Caption: Metabolic pathways changes in crop leaves under N deficiency. N deficiency inhibits the N assimilation pathway and TCA cycle, resulting in large decreases in amino acids, while it accumulates tolerance-related metabolites for reactive oxygen species (ROS) scavenging. The accumulated and reduced metabolites are marked in red and blue, respectively. Abbreviations: P (phosphate), PEP (phosphoenolpyruvic acid), GABA (γ-aminobutyric acid), TCA (tricarboxylic acid), GS/GOGAT (glutamine synthetase/glutamate synthetase).
